# chloroplastic group IIB intron splicing facilitator CRS2, chloroplastic
KEGG ortholog K27711
Symbol: CRS2

Functional classification:
KEGG Orthology (KO) > Brite Hierarchies > Protein families: genetic information processing > Spliceosome
Spliceosome > Other splicing related proteins > Spliceosome associated proteins (SAPs) > Other SAPs

Genes in model organisms:
Arabidopsis thaliana (thale cress): AT5G16140, AT5G38290
Oryza sativa japonica (Japanese rice): OsJ_00257

References:
Ostheimer GJ et al. Formation of the CRS2-CAF2 group II intron splicing complex is mediated by a 22-amino acid motif in the COOH-terminal region of CAF2. J Biol Chem 281:4732-8 (2006) PMID:16379013
Jenkins BD and Barkan A. Recruitment of a peptidyl-tRNA hydrolase as a facilitator of group II intron splicing in chloroplasts. EMBO J 20:872-9 (2001) PMID:11179231
